Relations of Homo sapiens LMCD1-AS1 in Comparative Toxicogenomics Database, through Pathway Commons

LMCD1-AS1 is affected by butanal [PMID 26079696]; fulvestrant [PMID 31601247]; gold molecular entity [PMID 34973136]; pentanal [PMID 26079696]; silicon dioxide [PMID 34973136].